Ortholog: NDP-hexose C3-ketoreductase / dTDP-4-oxo-2-deoxy-alpha-D-pentos-2-ene 2,3-reductase
KEGG ortholog K13315
Symbol: eryBII, tylCII, tylC1, calS12, atmS12
EC: 1.1.1.-

Reactions catalysed
- dTDP-3,4-dioxo-2,6-dideoxy-D-glucose + NADPH + H+ <=> dTDP-4-oxo-2,6-dideoxy-D-allose + NADP+ (R11051)
- dTDP-4-oxo-2-deoxy-alpha-D-pentos-2-ene + NADPH + H+ <=> dTDP-4-oxo-2-deoxy-beta-L-xylose + NADP+ (R11474)

Pathways
- Polyketide sugar unit biosynthesis (map00523)
- Metabolic pathways (map01100)
- Biosynthesis of secondary metabolites (map01110)
- Biosynthesis of nucleotide sugars (map01250)

Modules
- dTDP-L-mycarose biosynthesis (M00798)
- dTDP-L-oleandrose biosynthesis (M00799)

Cross-references
- COG: COG0656 COG0667

References
- Bate N et al. The mycarose-biosynthetic genes of Streptomyces fradiae, producer of tylosin. Microbiology 146 ( Pt 1):139-46 (2000) doi:10.1099/00221287-146-1-139
- Takahashi H et al. Biosynthesis of TDP-l-mycarose: the specificity of a single enzyme governs the outcome of the pathway. J Am Chem Soc 127:9340-1 (2005) doi:10.1021/ja051409x
